Anhedonia
Organism: Homo sapiens
Source: DisGeNet, disease

Members (24):
1. ANK3, ATP1A3, CACNA1C, CCR6, CCR7, COMT, CRH, CRHR1, CRHR2, DISC1, DRD2, GJA1, HTR1A, IDO1, KCNK2, MAPK1, MC4R, OPRK1, PITX3, SETDB1, SLC17A7, SLC1A3, SLC6A3, SLC6A4